L-alanine biosynthesis II

Organisms with evidence: Escherichia coli K-12 substr. MG1655, Homo sapiens
Source: MetaCyc

Reaction steps:
1. pyruvate + L-glutamate <=> L-alanine + 2-oxoglutarate (EC 2.6.1.2; ALANINE-AMINOTRANSFERASE-RXN)
   enzyme: alanine:2-oxoglutarate aminotransferase [Arabidopsis thaliana], encoded by AOAT1 (At1g23310), AOAT2 (At1g70580)
   enzyme: alanine transaminase, gene not recorded
   enzyme: glutamate—pyruvate aminotransferase [Escherichia coli], encoded by alaA (b2290), alaC (b2379); located in cytosol
   enzyme: alanine aminotransferase [Homo sapiens], encoded by GPT (P24298); cofactors: pyridoxal 5'-phosphate; located in cytosol
   enzyme: L-alanine:2-oxoglutarate aminotransferase [Arabidopsis thaliana], encoded by TAA1 (At1g70560); located in cytoplasm
   enzyme: glutamate—pyruvate aminotransferase, gene not recorded (protein glutamate—pyruvate aminotransferase AlaB)
   enzyme: alanine aminotransferase [Pyrococcus furiosus], encoded by aat (Q9P9M8)
   enzyme: alanine transaminase [Panicum miliaceum], encoded by AlaAT-2 (P34106)
   enzyme: alanine aminotransferase [Homo sapiens], encoded by GPT2 (Q8TD30); located in cytosol
   enzyme: alanine aminotransferase [Escherichia coli], encoded by alaB

Genes (10): AOAT1, alaA, GPT, TAA1, aat, AlaAT-2, alaC, GPT2, AOAT2, alaB

Identifier: ALANINE-SYN2-PWY
Pathway class: L-alanine Biosynthesis
Part of: superpathway of L-alanine biosynthesis; Methanobacterium thermoautotrophicum biosynthetic metabolism
Expected taxonomic range: Eukaryota; Bacteria
References: PMID 2890623

Summary:
Alanine is an essential component of protein (as L-alanine) and peptidoglycan (as a roughly 3:1 mix of D- and L-alanine). Only about a tenth of total alanine synthesized is incorporated into peptidoglycan.

At least three pathways ( L-alanine biosynthesis I, L-alanine biosynthesis II, and L-alanine biosynthesis III) contribute to the synthesis of alanine. The evidence for alanine biosynthesis II comes from cell extract studies and the isolation of the still-unsequenced gene alaB during a screen for genes able to complement an alanine auxotroph [PMID 2890623].
